Reaction: 2 UDP (MNXM1102128) + (Gal)2(GlcNAc)4(LFuc)1(Man)3(Asn)1 (MNXM174022) = 2 UDP-alpha-D-galactose (MNXM1104754) + (GlcNAc)4(LFuc)1(Man)3(Asn)1 (MNXM174087)
Not balanced or not checked.
Compounds:
- UDP (MNXM1102128; chebi:58223), C9H11N2O12P2, charge -3, SMILES O=C1C=CN([C@@H]2O[C@H](COP(=O)([O-])OP(=O)([O-])[O-])[C@@H](O)[C@H]2O)C(=O)N1
- (Gal)2(GlcNAc)4(LFuc)1(Man)3(Asn)1 (MNXM174022; seedM:cpd21514)
- UDP-alpha-D-galactose (MNXM1104754; chebi:66914), C15H22N2O17P2, charge -2, SMILES O=C1C=CN([C@@H]2O[C@H](COP(=O)([O-])OP(=O)([O-])O[C@H]3O[C@H](CO)[C@H](O)[C@H](O)[C@H]3O)[C@@H](O)[C@H]2O)C(=O)N1
- (GlcNAc)4(LFuc)1(Man)3(Asn)1 (MNXM174087; seedM:cpd21513)

The same reaction in each source database:
- ModelSEED: 2 UDP-galactose + (GlcNAc)4(LFuc)1(Man)3(Asn)1 = 2 UDP + (Gal)2(GlcNAc)4(LFuc)1(Man)3(Asn)1

Names: UDP-galactose:N-acetyl-beta-D-glucosaminylglycopeptide beta-1,4-galactosyltransferase

Source identifiers: ModelSEED rxn39579
MetaNetX MNXR183046
